EC 3.2.2.15: DNA-deoxyinosine glycosylase (BRENDA)
Reaction: hypoxanthine-containing DNA + H2O = hypoxanthine + DNA containing an abasic site
Class: Hydrolases > Glycosylases > Hydrolysing N-glycosyl compounds
Synonyms: DNA(hypoxanthine)glycohydrolase, deoxyribonucleic acid glycosylase, hypoxanthine-DNA-glycosylase, bovine hypoxanthine-DNA glycosylase, DNA(hypoxanthine) glycohydrolase, hypoxanthine-DNA glycosylase, hypoxanthine DNA glycosylase, uracil DNA glycosylase, UdgB, family 5 UDGb, SMUG2, Phep_0752

Karran, P.; Lindahl, T. Hypoxanthine in deoxyribonucleic acid: generation by heat-induced hydrolysis of adenine residues and release in free form by a deoxyribonucleic acid glycosylase from calf thymus (1980), Biochemistry, 19, 6005-6011.
Organisms: Bos taurus, Escherichia coli, Homo sapiens
Protein: calf [Bos taurus]; human, normal and progeroid cells [Homo sapiens]
Natural substrates and products: DNA + H2O -> ? [Escherichia coli, Homo sapiens, Bos taurus]
Substrates and products: DNA + H2O -> hypoxanthine + ? [Escherichia coli]; DNA + H2O -> hypoxanthine + ? (preference for double-stranded substrates; product: liberated from DNA directly as free base, direct cleavage of the base-sugar bonds of dIMP residues in the polymer) [Bos taurus]; DNA repair by initiating a base excision-repair at a damaged or misincorporated residue [Escherichia coli, Homo sapiens, Bos taurus]; poly(dAdT) + H2O -> ? [Bos taurus]; poly-dC + H2O -> ? [Bos taurus]
Metals and ions: KCl (activity 4fold stimulated by 0.1 M KCl) [Bos taurus]
Inhibitors (-): Ca2+ (higher concentrations, above 10 mM CaCl2) [Bos taurus]; DNA (markedly inhibited by low concentrations of native DNA) [Bos taurus]; KCl (2fold inhibited) [Escherichia coli]; Mg2+ (higher concentrations, above 20 mM MgCl2) [Bos taurus]
KM: 0.0005 mM for poly(dAdT) [Bos taurus]; 0.0009 mM for poly-dC [Bos taurus]
Source tissue: skin fibroblast [Homo sapiens, Bos taurus]; thymus [Bos taurus]
Molecular weight: 30000 Da [Escherichia coli]; 31000 Da (SDS-PAGE) [Bos taurus]
pH optimum: 7.2-7.8 [Bos taurus]
Stability: fully active in presence of 1-5 mM EDTA [Bos taurus]
Names used: bovine hypoxanthine-DNA glycosylase [Bos taurus]

Karran, P.; Lindahl, T. Enzymatic excision of free hypoxanthine from polydeoxynucleotides and DNA containing deoxyinosine monophosphate residues (1978), J. Biol. Chem., 253, 5877-5879.
Organisms: Escherichia coli
Protein: K-12
Reaction and mechanism: hypoxanthine-containing DNA + H2O = hypoxanthine + DNA containing an abasic site (specific enzymatic cleavage of the glycosyl bond)
Substrates and products: DNA + H2O -> hypoxanthine + ? (more efficient on double-stranded than of single-stranded substrates, activity 10-15 times higher, removal of nonconventional residues from DNA); polydeoxynucleotides + H2O -> hypoxanthine + ?
Inhibitors (-): NaCl (70% inhibited by addition of 0.1 M NaCl)
Molecular weight: 30000 Da (gel filtration)
Thermal stability: 56 °C (half-life of 3 min when heated at 56°C)
Stability: relatively sensitive to inhibition by neutral salts
Purification: partially

Cool, B.L.; Sirover, M.A. Proliferation-dependent regulation of DNA-glycosylases in progeroid cells (1990), Mutat. Res., 237, 211-220.
Organisms: Homo sapiens
Protein: human, normal and progeroid cells
Natural substrates and products: DNA + H2O -> ?
Source tissue: skin fibroblast (normal human skin fibroblasts CRL-1222, progeroid skin fibroblasts AG-3199 and AG-6917)
Molecular weight: 37000 Da (SDS-PAGE)

Dianov, G.; Lindahl, T. Preferential recognition of I-T base-pairs in the initiation of excision-repair by hypoxanthine-DNA glycosylase (1991), Nucleic Acids Res., 19, 3829-3833.
Organisms: Bos taurus, Escherichia coli, Homo sapiens
Protein: calf [Bos taurus]; HeLa cells [Homo sapiens]
Substrates and products: DNA + H2O -> hypoxanthine + ? (preference for double-stranded substrates) [Bos taurus]; no detectable enzyme activity on double-stranded oligonucleotides containing mismatched base pairs [Bos taurus]; polydeoxynucleotides + H2O -> hypoxanthine + ? [Escherichia coli]; polydeoxynucleotides + H2O -> hypoxanthine + ? (synthetic oligonucleotides; product: cleaves the dIMP residue into free hypoxanthine and a deoxyribosephosphate residue remaining in DNA) [Bos taurus]
Localisation: nucleus [Homo sapiens]
Source tissue: skin fibroblast [Bos taurus]; skin fibroblast (HeLa cells nuclear extract) [Homo sapiens]; thymus [Bos taurus]
Molecular weight: 30000 Da [Escherichia coli]; 31000 Da (SDS-PAGE) [Bos taurus]

Ishchenko, A.; Sinitsyna, O.; Krysanova, Z.; Vasyunina, E.; Saparbaev, M.; Sidorkina, O.; Nevinsky, G. Age-dependent increase of 8-oxoguanine-, hypoxanthine-, and uracil-DNA glycosylase activities in liver extracts from OXYS rats with inherited overgeneration of free radicals and Wistar rats (2003), Med. Sci. Monit., 9, 16-24.
Organisms: Rattus norvegicus
Protein: Wistar rats and OXYS rats, the latter showing inherited overgeneration of free radicals
Natural substrates and products: hypoxanthine-containing DNA + H2O -> hypoxanthine + DNA (incision activity is increased with age above 12 months of the Wistar and OXYS rats, relation to content of free radicals, overview)
Substrates and products: hypoxanthine-containing oligodeoxynucleotide + H2O -> hypoxanthine + oligodeoxynucleotide (synthetic mismatched substrate, hyopxanthine-removing, incision activity)
Specific activity: activity at different ages of both rat races
Localisation: mitochondrion
Source tissue: liver
pH optimum: 7.5 (assay at)
Temperature optimum: 25 °C (assay at)
Purification: partially, preparation of mitochondria from liver
Names used: deoxyribonucleic acid glycosylase; DNA(hypoxanthine) glycohydrolase; hypoxanthine DNA glycosylase; hypoxanthine-DNA glycosylase

Srinath, T.; Bharti, S.K.; Varshney, U. Substrate specificities and functional characterization of a thermo-tolerant uracil DNA glycosylase (UdgB) from Mycobacterium tuberculosis (2007), DNA Repair, 6, 1517-1528.
Organisms: Mycobacterium tuberculosis
Substrates and products: dsDNA + H2O -> ethenocytosine + ?; dsDNA + H2O -> hypoxanthine + ? (efficiency of its excision is poor from Hx:T or Hx:C pair but better from an Hx:G pair); dsDNA + H2O -> uracil + ? (no activity with ssDNA)
Metals and ions: Iron (the enzyme contains Fe-S cluster)
Inhibitors (-): dsDNA (AP-site containing)
Temperature optimum: 60 °C (10 min, stable below)
Cloning: overexpression in Escherichia coli
Names used: UdgB; uracil DNA glycosylase

Xia, B.; Liu, Y.; Li, W.; Brice, A.; Dominy, B.; Cao, W. Specificity and catalytic mechanism in family 5 uracil DNA glycosylase (2014), J. Biol. Chem., 289, 18413-18426.
Organisms: Thermus thermophilus, Thermus thermophilus HB8 / ATCC 27634 / DSM 579
Protein: udgb (Q5SJ65) [Thermus thermophilus, Thermus thermophilus HB8 / ATCC 27634 / DSM 579]
Natural substrates and products: hypoxanthine-containing double-stranded DNA + H2O -> hypoxanthine + double-stranded DNA (strongest activity on the G/I base pair but no activity detected on the C/I base pair) [Thermus thermophilus, Thermus thermophilus HB8 / ATCC 27634 / DSM 579]
Function: physiological function (a repair enzyme involved in the removal of base damage) [Thermus thermophilus]
Cloning: expressed in Escherichia coli BH214 cells [Thermus thermophilus]
Names used: family 5 UDGb (the enzyme is an uracil, hypoxanthine, and xanthine DNA glycosylase) [Thermus thermophilus]; hypoxanthine DNA glycosylase [Thermus thermophilus]

Pang, P.; Yang, Y.; Li, J.; Wang, Z.; Cao, W.; Xie, W. SMUG2 DNA glycosylase from Pedobacter heparinus as a new subfamily of the UDG superfamily (2017), Biochem. J., 474, 923-938 .
Organisms: Pedobacter heparinus, Pedobacter heparinus DSM 2366
Protein: Phep_0752 (C6Y1J8) [Pedobacter heparinus, Pedobacter heparinus DSM 2366]
Substrates and products: hypoxanthine-containing double-stranded DNA + H2O -> hypoxanthine + double-stranded DNA with abasic site [Pedobacter heparinus, Pedobacter heparinus DSM 2366]; substrate is double-stranded DNA containing uracil or hypoxanthine/xanthine. No substrate: single-stranded DNA [Pedobacter heparinus, Pedobacter heparinus DSM 2366]; uracil-containing double-stranded DNA + H2O -> uracil + double-stranded DNA with abasic site [Pedobacter heparinus, Pedobacter heparinus DSM 2366]; xanthine-containing double-stranded DNA + H2O -> xanthine + double-stranded DNA with abasic site [Pedobacter heparinus, Pedobacter heparinus DSM 2366]
KM: 0.0005 mM for uracil-containing double-stranded DNA (G/U pairing, pH 7.5, 37°C) [Pedobacter heparinus]; 0.0006 mM for xanthine-containing double-stranded DNA (C/xanthine pairing, pH 7.5, 37°C) [Pedobacter heparinus]; 0.0011 mM for uracil-containing double-stranded DNA (A/U pairing, pH 7.5, 37°C) [Pedobacter heparinus]; 0.0029 mM for hypoxanthine-containing double-stranded DNA (T/hypoxanthine pairing, pH 7.5, 37°C) [Pedobacter heparinus]
kcat: 0.004 s-1 for hypoxanthine-containing double-stranded DNA (T/hypoxanthine pairing, pH 7.5, 37°C) [Pedobacter heparinus]; 0.026 s-1 for uracil-containing double-stranded DNA (A/U pairing, pH 7.5, 37°C) [Pedobacter heparinus]; 0.059 s-1 for xanthine-containing double-stranded DNA (C/xanthine pairing, pH 7.5, 37°C) [Pedobacter heparinus]; 0.57 s-1 for uracil-containing double-stranded DNA (G/U pairing, pH 7.5, 37°C) [Pedobacter heparinus]
kcat/KM: 1.2 mM-1 s-1 for hypoxanthine-containing double-stranded DNA (T/hypoxanthine pairing, pH 7.5, 37°C) [Pedobacter heparinus]; 24.2 mM-1 s-1 for uracil-containing double-stranded DNA (A/U pairing, pH 7.5, 37°C) [Pedobacter heparinus]; 96.5 mM-1 s-1 for xanthine-containing double-stranded DNA (C/xanthine pairing, pH 7.5, 37°C) [Pedobacter heparinus]; 1118 mM-1 s-1 for uracil-containing double-stranded DNA (G/U pairing, pH 7.5, 37°C) [Pedobacter heparinus]
Variants: G65Y (inactive, due to potential misalignment at the active site) [Pedobacter heparinus]
Crystal structure: crystal structure of the apoenzyme and inactive mutant G65Y [Pedobacter heparinus]
Names used: Phep_0752 [Pedobacter heparinus]; SMUG2 [Pedobacter heparinus]